RAP1GAP (Homo sapiens): relations recorded in Comparative Toxicogenomics Database
Gene-to-gene relations here were derived automatically, often by joining two papers through a shared chemical. They need not mean that one gene acts on the other.

RAP1GAP changes the state of AKT1 [PMID 16236484].
RAP1GAP has its expression controlled by NOG [PMID 27188386]; TGFB1 [PMID 30165855].
RAP1GAP is affected by 17beta-estradiol [PMID 30165855]; 2,3,7,8-tetrachlorodibenzodioxine [PMID 20106945, 21632981, 26159488, 26198647]; 4-\{[(5,5,8,8-tetramethyl-5,6,7,8-tetrahydronaphthalen-2-yl)carbonyl]amino\}benzoic acid [PMID 16982809]; 5-aza-2'-deoxycytidine [PMID 19147557]; Aflatoxin B2 alpha [PMID 30157460]; Arsenic [PMID 32525701]; FR900359 [PMID 37730182]; O-methyleugenol [PMID 32234424]; Resveratrol [PMID 23557933]; Rosiglitazone [PMID 16982809, 25572481]; aflatoxin B1 [PMID 25378103, 30157460, 32234424, 33354967]; aldehyde [PMID 25014914]; arsenite(3-) [PMID 23974009]; azathioprine [PMID 26198647]; benzo[a]pyrene [PMID 20106945, 21632981, 22178795, 27901495, 30157460]; benzo[e]pyrene [PMID 30157460]; bisphenol A [PMID 30816183, 31601247, 32528016, 36232920]; butanal [PMID 26079696]; caffeine [PMID 35688186]; cisplatin [PMID 27392435]; copper(II) sulfate [PMID 19549813, 19789285]; cyclosporin A [PMID 20106945, 27989131]; diazinon [PMID 22964155]; dicrotophos [PMID 28302478]; diethylstilbestrol [PMID 15766595].
RAP1GAP is affected by dorsomorphin [PMID 27188386]; fonofos [PMID 22847954]; fulvestrant [PMID 31601247]; hydrogen peroxide [PMID 23410634]; lead(0) [PMID 28903495]; leflunomide [PMID 28988120]; menadione [PMID 23410634]; methapyrilene [PMID 30157460]; paracetamol [PMID 21420995]; parathion [PMID 22847954]; pentanal [PMID 26079696]; propanal [PMID 26079696]; silicon dioxide [PMID 25895662]; sodium arsenite [PMID 29301061, 32844245, 37682722]; sulforaphane [PMID 31838189]; sulindac sulfide [PMID 12734198]; sunitinib [PMID 31533062]; terbufos [PMID 22847954]; tert-butyl hydroperoxide [PMID 23410634]; troglitazone [PMID 25572481]; valproic acid [PMID 25979313, 26272509, 27188386]; zoledronic acid [PMID 24714768].